Kinetic measurements of one enzymatic reaction
Homo sapiens: 4-trimethylammoniobutyraldehyde dehydrogenase (EC 1.2.1.47), ALDH9A1 (P49189). Source: Kinetic and structural analysis of human ALDH9A1 (PMID 30914451).
  forward direction

Reaction: Betaine aldehyde + ALDH9A1 <-> Enzyme-ligand complex (SABIO-RK)